HTZ1 (SGD:S000005372)
GO-CAM causal activity model. Organism: Saccharomyces cerevisiae S288C.

Annotated activities:
- HTZ1 has chromatin binding [direct assay: PMID 11081628]
- HTZ1 acts in silent mating-type cassette heterochromatin formation [genetic interaction: PMID 11090616]
- HTZ1 acts in nuclear-transcribed mRNA catabolic process, non-stop decay [mutant phenotype: PMID 17660569]
- HTZ1 acts in regulation of transcription by RNA polymerase II [mutant phenotype: PMID 11081628]
- HTZ1 acts in chromatin remodeling (part of transcription elongation by RNA polymerase II) [mutant phenotype: PMID 21357739]
Other statements:
- HTZ1 (located in chromatin) [direct assay: PMID 11090616]
- HTZ1 (located in nucleus) [high throughput direct assay: PMID 24390141]